(Gal)3 (GlcNAc)5 (LFuc)1 (Man)3 (Asn)1
KEGG glycan G10834

[Properties]
Mass: 2135 (Asn)
Composition: (Gal)3 (GlcNAc)5 (LFuc)1 (Man)3 (Asn)1

[Cross-references]
CCSD
GlyTouCan: G74120DW
JCGGDB: JCGG-STR026054
